(R)-pantothenate biosynthesis in Salmonella paratyphi A (strain AKU_12601)

Class: Cofactor biosynthesis

Sub-pathway: (R)-pantoate from 3-methyl-2-oxobutanoate
Step 1 of 2: 3-methyl-2-oxobutanoate hydroxymethyltransferase, gene panB (SSPA0184), UniProt B5BL65, EC 2.1.2.11
  (6R)-5,10-methylene-5,6,7,8-tetrahydrofolate + 3-methyl-2-oxobutanoate + H2O = 2-dehydropantoate + (6S)-5,6,7,8-tetrahydrofolate [RHEA:11824]
  Cofactors: Mg(2+)
  Location: Cytoplasm
  Evidence for the pathway: by sequence model

Sub-pathway: beta-alanine from L-aspartate
Step 1 of 1: Aspartate 1-decarboxylase, gene panD (SSPA0182), UniProt B5BL63, EC 4.1.1.11
  L-aspartate + H(+) = beta-alanine + CO2 [RHEA:19497]
  Cofactors: pyruvate
  Location: Cytoplasm
  Evidence for the pathway: by sequence model

Sub-pathway: (R)-pantothenate from (R)-pantoate and beta-alanine
Step 1 of 1: Pantothenate synthetase, gene panC (SSPA0183), UniProt B5BL64, EC 6.3.2.1
  (R)-pantoate + beta-alanine + ATP = (R)-pantothenate + AMP + diphosphate + H(+) [RHEA:10912]
  Location: Cytoplasm
  Evidence for the pathway: by sequence model
